Ortholog: typhasterol/6-deoxotyphasterol 2alpha-hydroxylase
KEGG ortholog K20623
Symbol: CYP92A6

Reactions catalysed:
* Typhasterol + NADPH + H+ + Oxygen <=> Castasterone + NADP+ + H2O (R07470)
* 6-Deoxotyphasterol + NADPH + H+ + Oxygen <=> 6-Deoxocastasterone + NADP+ + H2O (R07474)

Pathways:
* Brassinosteroid biosynthesis (map00905)
* Metabolic pathways (map01100)
* Biosynthesis of secondary metabolites (map01110)

Modules:
* Castasterone biosynthesis, plants, campesterol => castasterone (M00371)

Functional classification:
* KEGG Orthology (KO) > Brite Hierarchies > Protein families: metabolism > Cytochrome P450
* Cytochrome P450 > Cytochrome P450, plant type > CYP92 family

Genes in model organisms:
* Oryza sativa japonica (Japanese rice): 107277843, 4345751, 4347175, 4347176, 9271796

References:
* Kang JG et al. Light and brassinosteroid signals are integrated via a dark-induced small G protein in etiolated seedling growth. Cell 105:625-36 (2001) doi:10.1016/S0092-8674(01)00370-1
* Kim TW et al. Cytochrome P450-catalyzed brassinosteroid pathway activation through synthesis of castasterone and brassinolide in Phaseolus vulgaris. Phytochemistry 65:679-89 (2004) doi:10.1016/j.phytochem.2004.01.007
